# Polyproline
KEGG compound C01843

Properties:
Formula: C10H16N2O3(C5H7NO)n

Cross-references:
PubChem: 4961
ChEBI: 8321
